EC 1.14.14.B11: nicotine demethylase (BRENDA)
Synonyms: CYP82E, CYP82E1, CYP82E10, CYP82E2, CYP82E21, CYP82E3, CYP82E4, CYP82E4v1, CYP82E5v2, nicotine N-demethylase, NND

Siminszky, B.; Gavilano, L.; Bowen, S.W.; Dewey, R.E. Conversion of nicotine to nornicotine in Nicotiana tabacum is mediated by CYP82E4, a cytochrome P450 monooxygenase (2005), Proc. Natl. Acad. Sci. USA, 102, 14919-14924.
Organisms: Nicotiana tabacum
Protein: CYP82E4 (Q38Q86) (CYP82E4)
Natural substrates and products: nicotine + [reduced NADPH-hemoprotein reductase] + O2 -> nornicotine + formaldehyde + [oxidized NADPH-hemoprotein reductase] + H2O (product: isoform CYP82E4v1 is responsible for the conversion of nicotine to nornicotine); nicotine + [reduced NADPH-hemoprotein reductase] + O2 -> nornicotine + formaldehyde + [oxidized NADPH-hemoprotein reductase] + H2O (nornicotine is a secondary tobacco alkaloid that is produced by the N-demethylation of nicotine. Nornicotine production and accumulation in tobacco are undesirable because nornicotine serves as the precursor in the synthesis of the carcinogen N-nitrosonornicotine during the curing and processing of tobacco)
Cofactors: cytochrome P450
Source tissue: leaf (cured leaf)
Cloning: expression in Saccharomyces cerevisiae

Yamanaka, H.; Nakajima, M.; Fukami, T.; Sakai, H.; Nakamura, A.; Katoh, M.; Takamiya, M.; Aoki, Y.; Yokoi, T. CYP2A6 AND CYP2B6 are involved in nornicotine formation from nicotine in humans: interindividual differences in these contributions (2005), Drug Metab. Dispos., 33, 1811-1818.
Organisms: Homo sapiens
Substrates and products: isoforms CYP2A6 and CYP2B6 significantly contribute to the nicotine N-demethylation at low and high substrate concentrations, respectively; nicotine + [reduced NADPH-hemoprotein reductase] + O2 -> nornicotine + formaldehyde + [oxidized NADPH-hemoprotein reductase] + H2O
Cofactors: cytochrome P450
Inhibitors (-): anti-CYP2A6 antibody; coumarin; not inhibitory: quinidine, anti-CYP2D6 serum, ketoconazole, anti-CYP3A4 serum
KM: 0.049 mM for Nicotine (isoform CYP2A6, pH 7.4, 37°C); 0.55 mM for Nicotine (isoform CYP2B6, pH 7.4, 37°C)
Localisation: microsome (nicotine N-demethylase activity in microsomes from human livers at 0.02 mM nicotine is significantly correlated with the isoform CYP2A6 contents, while the nicotine N-demethylase activity at 0.1 mM nicotine is significantly correlated with the isoform CYP2B6 contents)
Source tissue: liver (nicotine N-demethylase activity in microsomes from human livers at 0.02 mM nicotine is significantly correlated with the isoform CYP2A6 contents, while the nicotine N-demethylase activity at 0.1 mM nicotine is significantly correlated with the isoform CYP2B6 contents)
Cloning: expression in Escherichia coli

Gavilano, L.B.; Coleman, N.P.; Burnley, L.E.; Bowman, M.L.; Kalengamaliro, N.E.; Hayes, A.; Bush, L.; Siminszky, B. Genetic engineering of Nicotiana tabacum for reduced nornicotine content (2006), J. Agric. Food Chem., 54, 9071-9078.
Organisms: Nicotiana tabacum
Protein: isoform CYP82E4
Variants: while the nornicotine content of most commercial burley tobacco is low, a process termed conversion can bestow considerably increased nornicotine levels in a portion of the plants within the population. Transcript accumulation of isoform CYP82E4 is enhanced as much as 80fold in converter vs nonconverter tobacco. An optimized RNAi construct 82E4Ri298 suppresses nicotine to nornicotine conversion from 98% to as low as 0.8% in a strong converter tobacco line, a rate of nornicotine production that is about 3.6fold lower than typically detected in commercial varieties. Greenhouse-grown transgenic plants transformed with the RNAi construct are morphologically indistinguishable from the empty vector or wild-type controls
Application: agriculture (while the nornicotine content of most commercial burley tobacco is low, a process termed conversion can bestow considerably increased nornicotine levels in a portion of the plants within the population. Transcript accumulation of isoform CYP82E4 is enhanced as much as 80fold in converter vs nonconverter tobacco. An optimized RNAi construct 82E4Ri298 suppresses nicotine to nornicotine conversion from 98% to as low as 0.8% in a strong converter tobacco line, a rate of nornicotine production that is about 3.6fold lower than typically detected in commercial varieties. Greenhouse-grown transgenic plants transformed with the RNAi construct are morphologically indistinguishable from the empty vector or wild-type controls); nutrition (while the nornicotine content of most commercial burley tobacco is low, a process termed conversion can bestow considerably increased nornicotine levels in a portion of the plants within the population. Transcript accumulation of isoform CYP82E4 is enhanced as much as 80fold in converter vs nonconverter tobacco. An optimized RNAi construct 82E4Ri298 suppresses nicotine to nornicotine conversion from 98% to as low as 0.8% in a strong converter tobacco line, a rate of nornicotine production that is about 3.6fold lower than typically detected in commercial varieties. Greenhouse-grown transgenic plants transformed with the RNAi construct are morphologically indistinguishable from the empty vector or wild-type controls)

Gavilano, L.B.; Coleman, N.P.; Bowen, S.W.; Siminszky, B. Functional analysis of nicotine demethylase genes reveals insights into the evolution of modern tobacco (2007), J. Biol. Chem., 282, 249-256.
Organisms: Nicotiana tabacum, Nicotiana tomentosiformis
Protein: isoform CYP82E3 [Nicotiana tabacum]; CYP82E3 (A1YJE2), CYP82E4 (A1YJE3) (CYP82E3 (A1YJE2): isoform CYP82E3; CYP82E4 (A1YJE3): isoform CYP82E4) [Nicotiana tomentosiformis]
Substrates and products: nicotine + [reduced NADPH-hemoprotein reductase] + O2 -> nornicotine + formaldehyde + [oxidized NADPH-hemoprotein reductase] + H2O [Nicotiana tomentosiformis]
KM: 0.0091 mM for Nicotine (23°C, pH 7.1) [Nicotiana tomentosiformis]; 0.0481 mM for Nicotine (23°C, pH 7.1) [Nicotiana tomentosiformis]
Source tissue: leaf (high expression in green leaf) [Nicotiana tomentosiformis]; leaf (high induced during leaf senescence) [Nicotiana tomentosiformis]
Variants: C330W (isoform CYP82E3 variant, active) [Nicotiana tomentosiformis]; K269N (isoform CYP82E3 variant, no catalytic activity) [Nicotiana tomentosiformis]; K269N/I274Null (isoform CYP82E3 variant, no catalytic activity) [Nicotiana tomentosiformis]; K269N/I274Null/T279A (isoform CYP82E3 variant, no catalytic activity) [Nicotiana tomentosiformis]; wild-type isoform CYP82E3 shares 95% predicted amino acid sequence identity with isoform CYP82E4 but conferrs no activity when expressed in yeast or tobacco. Series of domain-swapping experiments between isoforms CYP82E3 and CYP82E4 to isentify regions and amino acids required for catalytic activity [Nicotiana tabacum]; wild-type isoform CYP82E3 shares 95% predicted amino acid sequence identity with isoform CYP82E4 but confers no activity when expressed in yeast or tobacco. Series of domain-swapping experiments between isoforms CYP82E3 and CYP82E4 to identify regions and amino acids required for catalytic activity [Nicotiana tomentosiformis]; wild-type isoform CYP82E3 shares 95% predicted amino acid sequence identity with isoform CYP82E4 but confers no activity when expressed in yeast or tobacco. Series of domain-swapping experiments between isoforms CYP82E3 and CYP82E4 to isentify regions and amino acids required for catalytic activity [Nicotiana tomentosiformis]

Hao, D.; Yeoman, M.M. Evidence in favor of an oxidative N-demethylation of nicotine to nornicotine in tobacco cell cultures (1998), J. Plant Physiol., 152, 420-426.
Organisms: Nicotiana tabacum
Cofactors: cytochrome P450 (might be invovled in nicotine N-demethylation)
Activators (+): no activiation by putrescine, glycine, or ethanolamine
Localisation: microsome

Chakrabarti, M.; Meekins, K.M.; Gavilano, L.B.; Siminszky, B. Inactivation of the cytochrome P450 gene CYP82E2 by degenerative mutations was a key event in the evolution of the alkaloid profile of modern tobacco (2007), New Phytol., 175, 565-574.
Organisms: Nicotiana sylvestris
Protein: CYP82E2 (A7KMF3) (isoform CYP82E2)
Substrates and products: nicotine + [reduced NADPH-hemoprotein reductase] + O2 -> nornicotine + formaldehyde + [oxidized NADPH-hemoprotein reductase] + H2O
KM: 0.015 mM for Nicotine (pH 7.1, 23°C)
Source tissue: leaf (highly active in senescing leaf)
Variants: E375K (loss of catalytic activity); analysis of polymorphic variations of the CYP82E2 orthologs in Nicotiana sylvestris and various Nicotiana tabacum genotypes; W422L (loss of catalytic activity)
Cloning: expression in Saccharomyces cerevisiae

Lewis, R.S.; Jack, A.M.; Morris, J.W.; Robert, V.J.; Gavilano, L.B.; Siminszky, B.; Bush, L.P.; Hayes, A.J.; Dewey, R.E. RNA interference (RNAi)-induced suppression of nicotine demethylase activity reduces levels of a key carcinogen in cured tobacco leaves (2008), Plant Biotechnol. J., 6, 346-354.
Organisms: Nicotiana tabacum
Source tissue: leaf
Variants: inhibition of gene expression by RNAi leads to up ot sixfold decrease in nornicotine content with concomitant decrease in N'-nitrosonornicotine and total tobacco-specific nitrosamines
Application: nutrition (inhibition of gene expression by RNAi leads to up ot sixfold decrease in nornicotine content with concomitant decrease in N'-nitrosonornicotine and total tobacco-specific nitrosamines)

Gavilano, L.B.; Siminszky, B. Isolation and characterization of the cytochrome P450 gene CYP82E5v2 that mediates nicotine to nornicotine conversion in the green leaves of tobacco (2007), Plant Cell Physiol., 48, 1567-1574.
Organisms: Nicotiana tabacum
Protein: A9QNE6 (isoform CYP82E5v)
Substrates and products: nicotine + [reduced NADPH-hemoprotein reductase] + O2 -> nornicotine + formaldehyde + [oxidized NADPH-hemoprotein reductase] + H2O
Cofactors: cytochrome P450
KM: 0.056 mM for Nicotine (pH 7.1, 23°C)
Localisation: microsome
Source tissue: leaf (high expression in green leaf)
Cloning: expression in Saccharomyces cerevisiae

Xu, D.; Shen, Y.; Chappell, J.; Cui, M.; Nielsen, M.T. Biochemical and molecular characterizations of nicotine demethylase in tobacco (2007), Physiol. Plant., 129, 307-319.
Organisms: Nicotiana tabacum
Protein: CYP82E4 (Q38Q87) (CYP82E4 (Q38Q87): var. 4407)
Natural substrates and products: nicotine + NADPH + O2 + H+ -> nornicotine + formaldehyde + NADP+ + H2O (demethylates nicotine to form nornicotine, a precursor to the nitrosamine N'-nitrosonornicotine)
Substrates and products: nicotine + NADPH + O2 + H+ -> nornicotine + formaldehyde + NADP+ + H2O; nicotine + NADPH + O2 + H+ -> nornicotine + formaldehyde + NADP+ + H2O (six putative substrate recognition sites)
Cofactors: cytochrome P450; NADPH; NADPH (is required for full activity)
Metals and ions: Iron (cysteine-containing heme-binding region)
Inhibitors (-): 1-aminobenzotriazole (at 1 mM inhibits by 17%); Chloropromazine (1 mM, 87% inhibition of recombinant nicotine demethylase activity in yeast microsomes); chlorpromazine (at 1 mM inhibits by 87%); CO (partial reverse activity after light exposure); cytochrome c (1 mM, 78% inhibition of recombinant nicotine demethylase activity in yeast microsomes); oxidized cytochrome c (at 0.1 mM inhibits by 78%); Piperonylbutoxide (at 1 mM inhibits by 42%)
KM: 0.0039 mM for Nicotine; 0.0039 mM for Nicotine (at 25°C, pH 6.25)
Function: physiological function (only microsomes from yeast expressing the D121-AA8 cDNA exhibit significant nicotine demethylase activity)
Expression: up-regulated (ethylene induces microsomal demethylase activity in leaves)
Localisation: membrane (putative N-terminal hydrophobic trans-membrane domain); microsome
Source tissue: leaf; leaf (induced in leaves treated with the growth regulator ethylene)
Cloning: D121-AA8 cDNA transformed into yeast cells; expression in yeast
Names used: CYP82E4

Lian, J.; Wang, D.; Xie, J. Data mining of nicotine demethylase genes in modern tobacoo (2013), Adv. Mater. Res., 787, 356-360.
Organisms: Nicotiana tabacum
Natural substrates and products: nicotine + O2 + [reduced NADPH-hemoprotein reductase] + O2 -> nornicotine + formaldehyde + [oxidized NADPH-hemoprotein reductase] + H2O
Cofactors: NADPH

Cai, B.; Bush, L. Variable nornicotine enantiomeric composition caused by nicotine demethylase CYP82E4 in tobacco leaf (2012), J. Agric. Food Chem., 60, 11586-11591.
Organisms: Nicotiana tabacum
Protein: cultivar TN 90LC
Natural substrates and products: (S)-nicotine + [reduced NADPH-hemoprotein reductase] + O2 -> (S)-nornicotine + formaldehyde + [oxidized NADPH-hemoprotein reductase] + H2O (CYP82E4 selectively demethylates (S)-nicotine)
Cofactors: NADPH
Source tissue: leaf
Names used: CYP82E4

Cai, B.; Siminszky, B.; Chappell, J.; Dewey, R.; Bush, L. Enantioselective demethylation of nicotine as a mechanism for variable nornicotine composition in tobacco leaf (2012), J. Biol. Chem., 287, 42804-42811.
Organisms: Nicotiana tabacum
Natural substrates and products: (R)-nicotine + O2 + [reduced NADPH-hemoprotein reductase] + O2 -> (R)-nornicotine + formaldehyde + [oxidized NADPH-hemoprotein reductase] + H2O (isoforms CYP82E4, CYP82E5v2, and CYP82E10 demethylate (R)-nicotine 3, 10, and 10fold faster than (S)-nicotine, respectively); (S)-nicotine + [reduced NADPH-hemoprotein reductase] + O2 -> (S)-nornicotine + formaldehyde + [oxidized NADPH-hemoprotein reductase] + H2O (only isoform CYP82E4 can significantly convert (S)-nicotine to (S)-nornicotine)
Cofactors: cytochrome P450; NADPH
Source tissue: leaf
Names used: CYP82E10 (isoform); CYP82E4 (isoform); CYP82E5v2 (isoform)

Pakdeechanuan, P.; Teoh, S.; Shoji, T.; Hashimoto, T. Non-functionalization of two CYP82E nicotine N-demethylase genes abolishes nornicotine formation in nicotiana langsdorffii (2012), Plant Cell Physiol., 53, 2038-2046.
Organisms: Nicotiana alata, Nicotiana langsdorffii
Protein: NalaCYP82E17 (J7M2E3), NalaCYP82E15 (J7M5N9), NalaCYP82E16 (J7MB22), NalaCYP82E18 (J7MDR0) [Nicotiana alata]; NlanCYP82E19 (J7M8Q0) [Nicotiana langsdorffii]
Natural substrates and products: (S)-nicotine + [reduced NADPH-hemoprotein reductase] + O2 -> (S)-nornicotine + formaldehyde + [oxidized NADPH-hemoprotein reductase] + H2O [Nicotiana alata, Nicotiana langsdorffii]
Cofactors: cytochrome P450 [Nicotiana alata, Nicotiana langsdorffii]; NADPH [Nicotiana alata, Nicotiana langsdorffii]
KM: 0.0203 mM for (S)-nicotine (isoform CYP82E1, in 50 mM Tris-HCl (pH 7.5), at 25°C) [Nicotiana alata]; 0.054 mM for (S)-nicotine (isoform CYP82E2, in 50 mM Tris-HCl (pH 7.5), at 25°C) [Nicotiana alata]; 0.0619 mM for (S)-nicotine (isoform CYP82E4, in 50 mM Tris-HCl (pH 7.5), at 25°C) [Nicotiana alata]; 0.0684 mM for (S)-nicotine (isoform CYP82E1, in 50 mM Tris-HCl (pH 7.5), at 25°C) [Nicotiana langsdorffii]; 0.1186 mM for (S)-nicotine (isoform CYP82E3, in 50 mM Tris-HCl (pH 7.5), at 25°C) [Nicotiana alata]
Source tissue: leaf [Nicotiana alata, Nicotiana langsdorffii]; root (strong expression) [Nicotiana alata]; root (negligible expression) [Nicotiana langsdorffii]
Names used: CYP82E [Nicotiana alata, Nicotiana langsdorffii]; CYP82E1 (isoform) [Nicotiana langsdorffii, Nicotiana alata]; CYP82E2 (isoform) [Nicotiana alata]; CYP82E3 (isoform) [Nicotiana alata]; CYP82E4 (isoform) [Nicotiana alata]

Wang, S.; Yang, S.; An, B.; Wang, S.; Yin, Y.; Lu, Y.; Xu, Y.; Hao, D. Molecular dynamics analysis reveals structural insights into mechanism of nicotine N-demethylation catalyzed by tobacco cytochrome P450 mono-oxygenase (2011), PLoS ONE, 6, e23342.
Organisms: Nicotiana tabacum
Natural substrates and products: nicotine + O2 + [reduced NADPH-hemoprotein reductase] + O2 -> nornicotine + formaldehyde + [oxidized NADPH-hemoprotein reductase] + H2O
Cofactors: cytochrome P450; NADPH
Source tissue: leaf
Variants: C330W (inactive)
Names used: CYP82E4; NND

Liedschulte, V.; Schwaar, J.D.; Laparra, H.; Vuarnoz, A.; Philippon, B.; Bakaher, N.; Sierro, N.; Bovet, L.; Lang, G.; Goepfert, S. Identification of CYP82E21 as a functional nicotine N-demethylase in tobacco flowers (2016), Phytochemistry, 131, 9-16 .
Organisms: Nicotiana tabacum
Protein: var. TN90
Natural substrates and products: nicotine + NADPH + H+ -> nornicotine + NADP+
Cofactors: cytochrome P450; NADPH
Function: evolution (N-demethylase enzymes (NND) belongs to the family of cytochrome P450 monooxygenases (CYP). The CYP82E21 gene is found in all Nicotiana tabacum cultivars analysed and originates from the tobacco ancestor Nicotiana tomentosiformis); malfunction (nornicotine formation can be reduced in ovaries by introducing a CYP82E21-specific RNAi construct); physiological function (the CYP82E21 gene encodes a functional ovary-specific nicotine N-demethylase, nornicotine is formed by oxidative demethylation of nicotine)
Source tissue: flower (regarding sepals, petals, ovaries, stigma including style, filaments and anthers, CYP82E21 expression is found almost exclusively in ovaries, with very low expression levels observed in other flower organs); CYP82E21 expression pattern analysis, CYP82E21 is specifically expressed in ovaries but not expressed in leaves; ovary (specific for); plant ovary (specific for)
Variants: enzyme silencing by introducing a CYP82E21-specific RNAi construct in ovaries, silencing of CYP82E21 leads to up to 90% reduced nicotine conversion in flower ovaries
Cloning: gene CYP82E21, unrooted phylogenetic analysis and tree of CYP82E21 and related CYP82E coding sequences, quantitative PCR enzyme expression analysis, ectopic expression of the coding sequence in a tobacco line lacking functional CYP82E4, CYP82E5 and CYP82E10 genes, resulting in an eightfold increase of nicotine demethylation compared to the control plants confirming the nicotine N-demethylase activity of CYP82E21
Names used: CYP82E21; nicotine N-demethylase

Zhao, D.; Qin, L.J.; Zhao, D.G. RNA interference of the nicotine demethylase gene CYP82E4v1 reduces nornicotine content and enhances Myzus persicae resistance in Nicotiana tabacum L (2016), Plant Physiol. Biochem., 107, 214-221 .
Organisms: Nicotiana tabacum
Protein: CYP82E4 (Q38Q86) (var. K326)
Natural substrates and products: nicotine + NADPH + H+ -> nornicotine + NADP+; nicotine + [reduced NADPH-hemoprotein reductase] + O2 -> nornicotine + formaldehyde + [oxidized NADPH-hemoprotein reductase] + H2O
Cofactors: cytochrome P450; NADPH
Function: malfunction (RNA interference of the nicotine demethylase gene CYP82E4v1 reduces nornicotine content and enhances Myzus persicae resistance in Nicotiana tabacum infected with aphids)
Source tissue: leaf; root (highest expression level of the enzyme); stem
Variants: enzyme silencing by CYP82E21-specific RNAi expression. CYP82E4v1-interference affects the accumulation of nicotine and nornicotine, and the RNAi vector for CYP82E4v1 effectively silences CYP82E4v1 expression and further blocks the synthesis of nornicotine
Cloning: gene CYP82E4v1, DNA and amino acid sequence determination and analysis, real-time PCR enzyme expression analysis
Names used: CYP82E4v1; nicotine N-demethylase; NND